(6R,7R)-N-methyl-7-(2-methyl-3-oxopropyl)-2-azatricyclo[6.3.1.04,12]dodeca-1(11),3,8(12),9-tetraen-6-aminium (cpd31966) in ModelSEED biochemistry

formula C16H21N2O, charge 1, mass 257.355; SMILES C[NH2+][C@@H]1Cc2c[nH]c3cccc(c23)[C@H]1CC(C)C=O; InChIKey FZMIVISXXWRICN-SKNXHYNKSA-O

Synonyms: (4R,5R)-N-methyl-5-(2-methyl-3-oxopropyl)-1,3,4,5-tetrahydrobenzo[cd]indol-4-aminium; dihydrochanoclavine-I aldehyde; dihydrochanoclavine-I aldehyde cation

MetaCyc CPD-14465; ChEBI 65032

Formed in:
- NADPH + H+ + Chanoclavine-I aldehyde => NADP + (6R,7R)-N-methyl-7-(2-methyl-3-oxopropyl)-2-azatricyclo[6.3.1.04,12]dodeca-1(11),3,8(12),9-tetraen-6-aminium (rxn43254, EC 1.3.1.100)
Consumed in:
- (6R,7R)-N-methyl-7-(2-methyl-3-oxopropyl)-2-azatricyclo[6.3.1.04,12]dodeca-1(11),3,8(12),9-tetraen-6-aminium => H2O + 6,8-Dimethyl-6,7-didehydroergoline (rxn40541)